Data on one enzyme class from the literature (BRENDA) (part 1 of 2)
Reaction: a (2R,3R)-flavan-3-ol + 2 NAD(P)+ = an anthocyanidin with a 3-hydroxy group + 2 NAD(P)H + H+

Natural substrates and products:
- recombinant enzyme ANR does not generate epicatechin from epicatechin-cysteine conjugate in hairy roots; Medicago truncatula, Medicago truncatula ecotype R108 [Liu 2016]
- 2 cyanidin + 4 NADPH + H+ -> (-)-catechin + (-)-epicatechin + 4 NADP+; Gossypium hirsutum [Zhu 2015]
- 2 delphinidin + 4 NADPH + H+ -> (-)-gallocatechin + (-)-epigallocatechin + 4 NADP+; Gossypium hirsutum [Zhu 2015]
- 2 pelargonidin + 4 NADPH + H+ -> (-)-afzelechin + (-)-epiafzelechin + 4 NADP+; Gossypium hirsutum [Zhu 2015]
- 2,3-cis-flavan-3-ol + NAD(P)+ -> anthocyanidin + NAD(P)H + H+ (the enzyme is involved in formation of condensed tannins. The enzyme competes with anthocyanidin synthase, for the pool of flavan-3,4-diol); Medicago truncatula [Xie 2003]
- a (2R,3R)-flavan-3-ol + 2 NAD(P)+ -> an anthocyanidin with a 3-hydroxy group + 2 NAD(P)H + H+; Camellia sinensis [Kumar 2017]
- a (2R,3R)-flavan-3-ol + 2 NAD+ -> an anthocyanidin with a 3-hydroxy group + 2 NADH + H+; Vitis vinifera [Liang 2021]
- a (2R,3R)-flavan-3-ol + 2 NADP+ -> an anthocyanidin with a 3-hydroxy group + 2 NADPH + H+; Vitis vinifera [Liang 2021]
- an anthocyanidin with a 3-hydroxy group + 2 NADH + H+ -> a (2R,3R)-flavan-3-ol + 2 NAD+; Solanum tuberosum subsp. andigenum [Valinas 2017]
- an anthocyanidin with a 3-hydroxy group + 2 NADPH + H+ -> a (2R,3R)-flavan-3-ol + 2 NADP+; Solanum tuberosum subsp. andigenum, Camellia sinensis, Populus nigra [Valinas 2017, Wang 2020, Ullah 2017]
- anthocyanidin + 2 NADPH + H+ -> epicatechin + 2 NADP+; Camellia sinensis, Fagopyrum esculentum, Rosa rugosa, Fagopyrum tataricum [Kumar 2017, Matsui 2016, Luo 2016, Kim 2014]
- anthocyanidin + NAD(P)H -> 2,3-cis-flavan-3-ol + NAD(P)+ (enzyme of flavonoid pathway involved in the biosynthesis of condensed tannins); Arabidopsis thaliana, Medicago truncatula [Xie 2004]
- cyanidin + 2 NADPH + H+ -> (2R,3R)-epicatechin + 2 NADP+; Camellia sinensis, Medicago truncatula, Medicago truncatula ecotype R108, Betula pendula, Vitis bellula [Thirugnanasambantham 2014, Zhao 2017a, Zhao 2017b, Liu 2016, Kosonen 2015, Zhu 2014b]
- cyanidin + NADPH + H+ -> epicatechin + NADP+; Camellia sinensis [Singh 2009]
- delphinidin + 2 NADPH + H+ -> (2R,3R)-epigallocatechin + 2 NADP+; Camellia sinensis, Vitis bellula [Thirugnanasambantham 2014, Zhao 2017a, Zhao 2017b, Zhu 2014b]
- pelargonidin + 2 NADPH + H+ -> (2R,3R)-epiafzelechin + 2 NADP+; Camellia sinensis, Vitis bellula [Thirugnanasambantham 2014, Zhu 2014b]

Substrates and products:
- (2R,3S)-epicatechin is also observed from the catalysis of recombinant CssANRa and CssANRb; Camellia sinensis [Zhao 2017a, Zhao 2017b]
- ANR converts cyanidin, delphinidin, and pelargonidin to their corresponding flavan-3-ols. Enzymatic products include 2S,3R-trans, 2R,3R-cis and probably 2S,3S-cis-flavan-3-ol isomers; Vitis bellula [Zhu 2014a]
- no activity with paeonidin and malvidin; Malus domestica [Pfeiffer 2006]
- no substrates: paeonidin, malvidin; Malus domestica [Pfeiffer 2006]
- substrate molecular docking analysis; Camellia sinensis [Thirugnanasambantham 2014]
- the enzyme is unable to use delphinidin and perlargonidin as a substrate and does not use NADH as cosubstrate; Mangifera indica [Tan 2018]
- the recombinant protein in vitro converts anthocyanidins to 2R,3R-cis-flavan-3-ols and 2S,3R-trans-flavan-3-ols, two stereo configurations at the C2 and C3 positions, such as (-)-epicatechin and (-)-catechin. flavan-3-ols produced from the catalysis of Trx-VbANR result from the reduction activity of VbANR but not Trx. Stereochemistry of the enzyme reaction, overview; Vitis bellula [Zhu 2014b]
- (+)-epicatechin + 2 NADP+ -> cyanidin + 2 NADPH + 2 H+; Glycine max [Kovinich 2012]
- (-)-epicatechin + NADH + H+ <=> cyanidin + NAD+; Medicago truncatula [Xie 2004]
- (2R)-2-(3,4-dihydroxyphenyl)-2H-1-benzopyran-3,5,7-triol + NADPH + H+ -> (2R,3R,4R)-2,3-cis-3,4-cis-leucocyanidin + NADP+; Hordeum vulgare, Zea mays, Medicago truncatula [Jun 2021]
- 2-(3,4-dihydroxyphenyl)-4H-1-benzopyran-3,5,7-triol + NADPH + H+ -> (2R,3R)-epicatechin + NADP+; Hordeum vulgare, Zea mays, Medicago truncatula [Jun 2021]
- anthocyanidin + 2 NADPH + H+ -> (-)-epicatechin + 2 NADP+; Solanum tuberosum subsp. andigenum [Valinas 2017]
- anthocyanidin + 2 NADPH + H+ -> 2,3-trans-(2S,3R)-flavan-3-ol + 2 NADP+; Vitis bellula [Zhu 2014b]
- anthocyanidin + NAD(P)H + H+ -> 2,3-cis-flavan-3-ol + NAD(P)+; Gossypium hirsutum, Diospyros kaki, Zea mays [Xiao 2007, Ikegami 2007, Li 2007]
- cyanidin + 2 NADH + H+ -> (2R,3R)-epicatechin + 2 NAD+; Vitis bellula [Zhu 2014b]
- cyanidin + 2 NADPH + 2 H+ -> (-)-catechin + (-)-epicatechin + 2 NADP+; Vitis bellula [Zhu 2014a]
- cyanidin + 2 NADPH + 2 H+ -> epicatechin + 2 NADP+; Malus domestica [Pfeiffer 2006]
- cyanidin + 2 NADPH + H+ -> (-)-epicatechin + 2 NADP+; Camellia sinensis [Wang 2020]
- cyanidin + 2 NADPH + H+ -> (2R,3R)-2,3-cis-epicatechin + 2 NADP+; Hordeum vulgare, Zea mays, Medicago truncatula [Jun 2021]
- cyanidin + 2 NADPH + H+ -> epicatechin + 2 NADP+; Populus nigra, Vitis vinifera [Ullah 2017, Liang 2021]
- cyanidin + 2 NADPH + H+ -> epicatechin + catechin + 2 NADP+; Mangifera indica [Tan 2018]
- cyanidin + NAD(P)H + H+ -> (-)-epicatechin + NAD(P)+; Fragaria x ananassa [Griesser 2008]
- cyanidin + NAD(P)H + H+ -> (-)-epicatechin + NAD(P)+ (100% activity); Fragaria x ananassa [Almeida 2007]
- cyanidin + NADPH + H+ -> (-)-epicatechin + NADP+; Lotus corniculatus, Diospyros kaki, Zea mays [Paolocci 2007, Ikegami 2007, Li 2007]
- cyanidin + NADPH + H+ -> (-)-epicatechin + NADP+ (ANR1 or ANR2 converts cyanidin to a mixture of (+)-epicatechin and (-)-catechin, although in different proportions, indicating that both enzymes possess epimerase activity); Camellia sinensis [Pang 2013]
- cyanidin + NADPH + H+ -> (-)-epicatechin + NADP+ (changes in the concentration of products and coenzyme in the ANR assay are determined by thin layer chromatography (TLC), HPLC, mass spectrometry (MS) and UV spectrophotometry); Camellia sinensis [Zhang 2012]
- cyanidin + NADPH -> (-)-epicatechin + NAD(P)+; Arabidopsis thaliana [Xie 2004]
- cyanidin + NADPH -> (-)-epicatechin + NAD(P)+ (preference of anthocyanidin substrates in decreasing order: cyanidin, pelargonidin and delphinidin); Medicago truncatula [Xie 2004]
- cyanidin + NADPH -> epicatechin + NADP+; Camellia sinensis [Punyasiri 2004]
- delphinidin + 2 NADH + 2 H+ -> (-)-epigallocatechin + (-)-gallocatechin + 2 NAD+; Vitis bellula [Zhu 2014a]
- delphinidin + 2 NADH + H+ -> (2R,3R)-epigallocatechin + 2 NAD+; Vitis bellula [Zhu 2014b]
- delphinidin + 2 NADPH + 2 H+ -> epigallocatechin + 2 NADP+; Malus domestica [Pfeiffer 2006]
- delphinidin + 2 NADPH + H+ -> (-)-epigallocatechin + 2 NADP+; Arabidopsis thaliana [Xie 2004]
- delphinidin + 2 NADPH + H+ -> (-)-epigallocatechin + 2 NADP+ (preference of anthocyanidin substrates in decreasing order: cyanidin, pelargonidin and delphinidin); Medicago truncatula [Xie 2004]
- delphinidin + NADPH -> (-)-epigallocatechin + NAD(P)+ (changes in the concentration of products and coenzyme in the ANR assay are determined by thin layer chromatography (TLC), HPLC, mass spectrometry (MS) and UV spectrophotometry); Camellia sinensis [Zhang 2012]
- delphinidin + NADPH -> (-)-epigallocatechin + NADP+; Camellia sinensis [Pang 2013]
- NADPH + H+ + cyanidin -> NADP+ + (-)-epicatechin; Malus domestica [Pfeiffer 2006]
- NADPH + H+ + delphinidin -> NADP+ + (-)-epigallocatechin; Malus domestica, Diospyros kaki [Pfeiffer 2006, Ikegami 2007]
- NADPH + H+ + pelargonidin -> NADP+ + (-)-epiafzelechin; Malus domestica [Pfeiffer 2006]
- NADPH + H+ + petunidin -> NADP+ + ?; Malus domestica [Pfeiffer 2006]
- pelargonidin + 2 NADH + H+ -> (2R,3R)-epiafzelechin + 2 NAD+; Vitis bellula [Zhu 2014b]
- pelargonidin + 2 NADPH + 2 H+ -> (-)-epiafzelechin + (-)-afzelechin + 2 NADP+; Vitis bellula [Zhu 2014a]
- pelargonidin + 2 NADPH + 2 H+ -> epiafzelechin + 2 NADP+; Malus domestica [Pfeiffer 2006]
- pelargonidin + 2 NADPH + H+ -> (-)-epiafzelechin + 2 NADP+; Arabidopsis thaliana [Xie 2004]
- pelargonidin + 2 NADPH + H+ -> (-)-epiafzelechin + 2 NADP+ (24% activity compared to cyanidin); Fragaria x ananassa [Almeida 2007]
- pelargonidin + 2 NADPH + H+ -> (-)-epiafzelechin + 2 NADP+ (preference of anthocyanidin substrates in decreasing order: cyanidin, pelargonidin and delphinidin); Medicago truncatula [Xie 2004]
- pelargonidin + NAD(P)H + H+ -> epiafzelechin + NAD(P)+; Fragaria x ananassa [Griesser 2008]
- pelargonidin + NADPH + H+ -> epiafzelechin + NADP+; Camellia sinensis [Pang 2013]
- petunidin + 2 NADPH + 2 H+ -> ? + 2 NADP+; Malus domestica [Pfeiffer 2006]

Cofactors:
- enzyme VbANR uses both NADPH and NADH but prefers to employ NADPH; Vitis bellula [Zhu 2014b]
- NAD(P)H; Gossypium hirsutum, Fragaria x ananassa, Diospyros kaki, Zea mays [Xiao 2007, Almeida 2007, Griesser 2008, Ikegami 2007, Li 2007]
- NAD+; Medicago truncatula [Xie 2003]
- NADH; Vitis bellula [Zhu 2014b]
- NADH (NADPH is preferred over NADH); Vitis bellula [Zhu 2014a]
- NADH (slight preference for NADPH over NADH); Arabidopsis thaliana, Medicago truncatula [Xie 2004]
- NADP+; Camellia sinensis [Kumar 2017]
- NADPH; Camellia sinensis, Lotus corniculatus, Medicago truncatula, Rosa rugosa, Vitis bellula, Gossypium hirsutum, Fagopyrum tataricum, Mangifera indica [Punyasiri 2004, Paolocci 2007, Singh 2009, Zhang 2012, Pang 2013, Kumar 2017, Thirugnanasambantham 2014, Zhao 2017a, Zhao 2017b, Liu 2016, Luo 2016, Zhu 2014b, Zhu 2015, Kim 2014, Tan 2018]
- NADPH (NADPH is preferred over NADH); Vitis bellula [Zhu 2014a]
- NADPH (slight preference for NADPH over NADH); Arabidopsis thaliana, Medicago truncatula [Xie 2004]

Inhibitors (-):
- NaCl concentrations up to 600 mM do not cause any inhibitory effect on the activity of the enzyme; NaCl concentrations up to 600 mM do not cause any inhibitory effect on the activity of the enzyme; Mangifera indica [Tan 2018]
- no inhibition by (+)-catechin and (+/-)-dihydroquercetin; Medicago truncatula [Xie 2004]
- no inhibition by Na+ up to 400 mM; Arabidopsis thaliana [Xie 2004]
- (+)-catechin (0.5 mM, 50% inhibition); Arabidopsis thaliana [Xie 2004]
- (+/-)-dihydroquercetin (0.025 mM); Arabidopsis thaliana [Xie 2004]
- Na+ (above 200 mM); Medicago truncatula [Xie 2004]
- NaCl (purified recombinant VbANR almost loses its catalytic activity at 500 mM); Vitis bellula [Zhu 2014b]
- quercetin (strong inhibition); Arabidopsis thaliana, Medicago truncatula [Xie 2004]
- sodium chloride (500 mm, almost complete loss of activity); Vitis bellula [Zhu 2014a]

KM:
- kinetics of Trx-VbANR with NADPH and NADH, overview; Vitis bellula [Zhu 2014b]
- 0.0129 mM for cyanidin (pH 6.0); Medicago truncatula [Xie 2004]
- 0.013 mM for pelargonidin (pH 6.5, temperature not specified in the publication); Camellia sinensis [Pang 2013]
- 0.0131 mM for cyanidin (pH 6.5, temperature not specified in the publication); Camellia sinensis [Pang 2013]
- 0.0142 mM for delphinidin (pH 6.5, temperature not specified in the publication); Camellia sinensis [Pang 2013]
- 0.0145 mM for pelargonidin (pH 6.0); Medicago truncatula [Xie 2004]
- 0.0178 mM for delphinidin (pH 8.0); Arabidopsis thaliana [Xie 2004]
- 0.01814 mM for NADPH (at pH 7.0 and 37°C); Mangifera indica [Tan 2018]
- 0.01898 mM for NADPH (at pH 7.0 and 37°C); Mangifera indica [Tan 2018]
- 0.0201 mM for pelargonidin (pH 6.5, temperature not specified in the publication); Camellia sinensis [Pang 2013]
- 0.0244 mM for delphinidin (pH 6.5, temperature not specified in the publication); Camellia sinensis [Pang 2013]
- 0.0267 mM for cyanidin (pH 6.5, temperature not specified in the publication); Camellia sinensis [Pang 2013]
- 0.0498 mM for delphinidin (pH 6.0); Medicago truncatula [Xie 2004]
- 0.0528 mM for pelargonidin (pH 8.0); Arabidopsis thaliana [Xie 2004]
- 0.0739 mM for cyanidin (pH 8.0); Arabidopsis thaliana [Xie 2004]
- 0.08043 mM for cyanidin (at pH 7.0 and 37°C); Mangifera indica [Tan 2018]
- 0.097 mM for NADPH (co-substrate: cyanidin, pH 6.5, temperature not specified in the publication); Camellia sinensis [Pang 2013]
- 0.1164 mM for cyanidin (at pH 7.0 and 37°C); Mangifera indica [Tan 2018]
- 0.1308 mM for delphinidin (pH 4.0, 40°C, recombinant enzyme); Vitis bellula [Zhu 2014b]
- 0.131 mM for delphinidin (pH 4.0, 40°C); Vitis bellula [Zhu 2014a]
- 0.1345 mM for pelargonidin (pH 4.0, 40°C, recombinant enzyme); Vitis bellula [Zhu 2014b]
- 0.135 mM for pelargonidin (pH 4.0, 40°C); Vitis bellula [Zhu 2014a]
- 0.1757 mM for cyanidin (pH 4.0, 40°C, recombinant enzyme); Vitis bellula [Zhu 2014b]
- 0.176 mM for cyanidin (pH 4.0, 40°C); Vitis bellula [Zhu 2014a]
- 0.1929 mM for NADPH (pH 4.0, 40°C, recombinant enzyme); Vitis bellula [Zhu 2014b]
- 0.193 mM for NADPH (pH 4.0, 40°C); Vitis bellula [Zhu 2014a]
- 0.219 mM for NADPH (co-substrate: cyanidin, pH 6.5, temperature not specified in the publication); Camellia sinensis [Pang 2013]
- 0.45 mM for NADPH (pH 6.0); Medicago truncatula [Xie 2004]
- 0.8169 mM for NADH (pH 4.0, 40°C, recombinant enzyme); Vitis bellula [Zhu 2014b]
- 0.817 mM for NADH (pH 4.0, 40°C); Vitis bellula [Zhu 2014a]
- 0.94 mM for NADH (pH 6.0); Medicago truncatula [Xie 2004]

kcat:
- 0.0012 s-1 for cyanidin (pH 6.5, temperature not specified in the publication); Camellia sinensis [Pang 2013]
- 0.0012 s-1 for delphinidin (pH 6.5, temperature not specified in the publication); Camellia sinensis [Pang 2013]
- 0.0026 s-1 for delphinidin (pH 6.5, temperature not specified in the publication); Camellia sinensis [Pang 2013]
- 0.0028 s-1 for cyanidin (pH 6.5, temperature not specified in the publication); Camellia sinensis [Pang 2013]
- 0.058 s-1 for delphinidin (pH 8.0); Arabidopsis thaliana [Xie 2004]
- 0.18 s-1 for cyanidin (pH 6.0); Medicago truncatula [Xie 2004]
- 1.045 s-1 for cyanidin (pH 8.0); Arabidopsis thaliana [Xie 2004]
- 1.34 s-1 for delphinidin (pH 6.0); Medicago truncatula [Xie 2004]
- 1.66 s-1 for cyanidin (pH 4.0, 40°C); Vitis bellula [Zhu 2014a]
- 1.665 s-1 for cyanidin (pH 4.0, 40°C, recombinant enzyme); Vitis bellula [Zhu 2014b]
- 2 s-1 for pelargonidin (pH 4.0, 40°C); Vitis bellula [Zhu 2014a]
- 2 s-1 for pelargonidin (pH 4.0, 40°C, recombinant enzyme); Vitis bellula [Zhu 2014b]
- 2.01 s-1 for delphinidin (pH 4.0, 40°C); Vitis bellula [Zhu 2014a]
- 2.012 s-1 for delphinidin (pH 4.0, 40°C, recombinant enzyme); Vitis bellula [Zhu 2014b]
- 32.3 s-1 for cyanidin (at pH 7.0 and 37°C); Mangifera indica [Tan 2018]
- 42.37 s-1 for cyanidin (at pH 7.0 and 37°C); Mangifera indica [Tan 2018]

kcat/KM:
- 14.87 mM-1 s-1 for pelargonidin (pH 4.0, 40°C, recombinant enzyme); Vitis bellula [Zhu 2014b]
- 14.9 mM-1 s-1 for pelargonidin (pH 4.0, 40°C); Vitis bellula [Zhu 2014a]
- 15.38 mM-1 s-1 for delphinidin (pH 4.0, 40°C, recombinant enzyme); Vitis bellula [Zhu 2014b]
- 16.4 mM-1 s-1 for delphinidin (pH 4.0, 40°C); Vitis bellula [Zhu 2014a]
- 363 mM-1 s-1 for cyanidin (at pH 7.0 and 37°C); Mangifera indica [Tan 2018]
- 401 mM-1 s-1 for cyanidin (at pH 7.0 and 37°C); Mangifera indica [Tan 2018]
- 9.48 mM-1 s-1 for cyanidin (pH 4.0, 40°C); Vitis bellula [Zhu 2014a]
- 9.48 mM-1 s-1 for cyanidin (pH 4.0, 40°C, recombinant enzyme); Vitis bellula [Zhu 2014b]

Function:
- flavonoid content in wild and cultivated apples, overview; Malus domestica, Malus asiatica, Malus sikkimensis, Malus prunifolia [Liao 2015]
- the putative enzymatic activity triad is composed of Ser136, Tyr173, and Lys177; Vitis bellula [Zhu 2014b]
- three-dimensional structure modeling and analysis, substrate molecular docking; Camellia sinensis [Thirugnanasambantham 2014]
- malfunction (ectopic expression of CsANR2 leads to the accumulation of low levels of proanthocyanidin precursors and their conjugates in Medicago truncatula hairy roots and anthocyanin-overproducing tobacco (Nicotiana tabacum), but levels of oligomeric proanthocyanidins are low); Camellia sinensis [Pang 2013]
- malfunction (enzyme knockout ANRi birches show decreased growth and reduction in proanthocyanidins content, while the accumulation of total phenolics in both stems and leaves increase. ANRi birches produce more resin glands than do wild-type birches. The response of ANRi birches to N depletion varies compared with that of wild-type birches, and in particular, the concentrations of some phenolics in stems increase in wild-type birches and decrease in ANRi birches. Because the inhibition of proanthocyanidins biosynthesis via ANR seriously affects birch growth and results in accumulation of the precursors, the native level of proanthocyanidins in plant tissues is assumed to be the prerequisite for normal plant growth. Phenotypes, overview); Betula pendula [Kosonen 2015]
- malfunction (loss of function ANR mutants show large reductions in both soluble and insoluble proanthocyanidins in seeds compared to wild-type, as well as low amounts of epicatechin and its 3'-O-glucoside in the anr-1 mutant. The seeds of anr mutants are darkred resulting from redirected metabolic flow from anthocyanidin to anthocyanin); Medicago truncatula [Liu 2016]
- malfunction (overexpression of PtrANR1 in poplar results in a significant increase in proanthocyanidin levels but no impact on catechin levels. Antisense down-regulation of PtrANR1 shows reduced proanthocyanidin accumulation in transgenic lines, but increased levels of anthocyanin content); Populus trichocarpa [Wang 2013]
- malfunction (overexpression of tea dihydroflavonol 4-reductase (DFR) and anthocyanidin reductase (ANR) proteins in transgenic tobacco induces early flowering and improves seed yield. The CsDFR/CsANR overexpression increases the accumulation of flavonoids, thereby improves antioxidant potential and redox state of transgenic tobacco plants. Improved antioxidant potential upon CsDFR and CsANR overexpression in transgenic tobacco provides biotic stress tolerance against Spodoptera litura); Camellia sinensis [Kumar 2013]
- metabolism (anthocyanidin reductase is involved in proanthocyanidin biosynthesis in apple); Malus domestica, Malus asiatica, Malus sikkimensis, Malus prunifolia [Liao 2015]
- metabolism (key enzyme in the biosynthesis of proanthocyanidin); Vitis vinifera [Liang 2021]
- metabolism (the enzyme is important in biosynthesis of proanthocyanidins (PAs) such as catechin and epicatechin, the proanthocyanidin pathway exists as ametabolic channel associated with cellular membranes); Fagopyrum tataricum [Kim 2014]
- metabolism (the enzyme is involved in the flavan-3-ol/anthocyanin biosynthetic pathway. Leucoanthocyanidin reductase (LAR, EC 1.17.1.3) and anthocyanidin reductase (ANR) catalyze the formation of catechins and epicatechins from leucoanthocyanidins and anthocyanidins, respectively, overview); Camellia sinensis [Kumar 2017]
- metabolism (the enzyme is involved in the proanthocyanidin biosynthesis by forming (-)-epicatechin, which polymerizes to proanthocyanidins, overview); Fagopyrum esculentum [Matsui 2016]
- metabolism (the enzyme is involved in the proanthocyanidin biosynthesis by forming (-)-epicatechin, which polymerizes to proanthocyanidins, overview. The enzymes leucoanthocyanidin reductase (LAR, EC 1.17.1.3) and anthocyanidin reductase (ANR) provide two separate pathways for the synthesis of the units for proanthocyanidin polymers. Catechins are derived from leucocyanidin by the catalyzation of LAR, while epicatechins are synthesized from cyanidin by ANR); Betula pendula [Kosonen 2015]
- metabolism (the enzymes catalyzes the last steps of flavan-3-ol biosynthesis); Populus nigra [Ullah 2017]
- metabolism (transcriptomic analysis of these transgenic Nicotiana tabacum lines indicate that RrANR overexpression induces global transcriptomic changes, including those involved in oxidation/reduction, hormone response and secondary metabolism. Genes related to abscisic acid biosynthesis and reactive oxygen species (ROS)-scavenging are upregulated in RrANR transgenic lines, and the effects are phenocopied by the direct treatment of tobacco plants with proanthocyanidins and abscisic acid. Overexpression of RrANR results in an increase in plant tolerance to oxidative stress via increased scavenging of ROS and modulation ofthe abscisic acid signaling pathway); Rosa rugosa [Luo 2016]
- physiological function (ANR is a key enzyme of procyanidin biosynthesis in Arabidopsis seed); Arabidopsis thaliana [Auger 2009]
- physiological function (Anthocyanidin reductase (ANR) is a key enzyme involved in the biosynthesis of proanthocyanidins (PAs) and plays a role in the plant stress response , mechanism by which ANR confers stress tolerance in plants, overview. Rosa rugosa anthocyanidin reductase overexpression in Nicotiana tabacum enhances tobacco tolerance to abiotic stress through increased reactive oxygen species scavenging and modulation of abscisic acid signaling); Rosa rugosa [Luo 2016]
- physiological function (anthocyanidin reductase (ANR) is an NADPH-/NADH-dependent enzyme that transfers two hydrides to anthocyanidins to produce three types of isomeric flavan-3-ols); Vitis bellula [Zhu 2014b]
- physiological function (anthocyanidin reductase (ANR), together with leucoanthocyanidin reductase (LAR, EC 1.17.1.3), plays an important role in the monomeric units biosynthesis of proanthocyanidins (PAs) such as catechin and epicatechin in several plants. ANR and LAR levels in tartary buckwheat might be regulated by different mechanisms for catechin and epicatechin biosynthesis under light and dark conditions. The catechin content is correlated with color pigment in roots); Fagopyrum tataricum [Kim 2014]

Enzyme: EC 1.3.1.77: anthocyanidin reductase [(2R,3R)-flavan-3-ol-forming].
Class: Oxidoreductases > Acting on the CH-CH group of donors > With NAD+ or NADP+ as acceptor
Synonyms: ANR, ANR1, ANR2, ANR2a, ANRa, ANRb, anthocyanidin reductase, anthocyanidin reductase 1, anthocyanidin reductase 2, AtANR, BAN, BANYULS, BEN1, BpANR, CsANR, CsANR1, CsANR2, CssANRa, CssANRb, dihydroflavonol 4-reductase-like protein, FeANR, GhANR1, MdLAR1, MtANR, PtrANR1, RrANR, VbANR
MetaCyc pathways: 2,3-cis-flavanols biosynthesis; proanthocyanidins biosynthesis from flavanols
KEGG pathways: Biosynthesis of secondary metabolites; Flavonoid biosynthesis
Protein:
- Arabidopsis thaliana, Medicago truncatula, Camellia sinensis, Coffea arabica, Euphorbia pulcherrima, Hypericum perforatum, Persea americana, Prunus cerasus, Pyrus communis, Rosa hybrid cultivar, Taxus baccata, Fragaria x ananassa, Zea mays, Glycine max, Populus trichocarpa, Betula pendula, Vitis vinifera [Xie 2004, Punyasiri 2004, Xie 2006, Pfeiffer 2006, Yuan 2007, Griesser 2008, Li 2007, Kovinich 2012, Zhang 2012, Pang 2013, Wang 2013, Kumar 2013, Kosonen 2015, Wang 2020, Jun 2021, Liang 2021]
- Andean potato; Solanum tuberosum subsp. andigenum [Valinas 2017]
- Xijinhaitang; Malus sikkimensis [Liao 2015]
- Xiongyuehaitang; Malus prunifolia [Liao 2015]
- cultivar Golden Delicious, Niedzwetz-kyana, Weirouge, Klarapfel, Red Delicious, Elstar, Holsteiner Cox, Pinova and Pilot; cv Golden Delicious; Malus domestica [Pfeiffer 2006]
- cultivar Hachiya; Diospyros kaki [Gil-Munoz 2020]
- cultivar Queen Elisa; Fragaria x ananassa [Almeida 2007]
- cultivar Robust; Hordeum vulgare [Jun 2021]
- cultivar Suntava; Zea mays [Jun 2021]
- genetic transformation of Arabidopsis thaliana with the Arabidopsis TT2 MYB transcription factor results in ectopic expression of the BANYULS gene, encoding anthocyanidin reductase, AHA10 encoding a P-type proton-pump and TT12 encoding a transporter involved in proanthocyanidin biosynthesis. When coupled with constitutive expression of PAP1, a positive regulator of anthocyanin biosynthesis, TT2 expression in Arabidopsis leads to the accumulation of proanthocyanidins, but only in a subset of cells in which the BANYULS promoter is naturally expressed. Ectopic expression of the maize Lc MYC transcription factor weakly induces AHA10 but does not induce BANYULS, TT12 or accumulation of proanthocyanidins; Arabidopsis thaliana [Sharma 2005]
- var. nana, Aihuahong; Malus asiatica, Malus asiatica Nakai [Liao 2015]
- A0A0C5DIU7 (cv. Feng Hua); Rosa rugosa [Luo 2016]
- A0A1B4ZAX4 (cvs. Sachiizumi, Harunoibuki, 2SL05-1, Asahimurazairai, and Asahimurazairai/Kyushu PL4, from Japan); Fagopyrum esculentum [Matsui 2016]
- A0A1Y0DT44, A0A1Y0DT45 (A0A1Y0DT44: black poplar; A0A1Y0DT45: black poplar); Populus nigra [Ullah 2017]
- A0A3Q8GZM8, A0A3S7R533; Mangifera indica [Tan 2018]
- A1XEG2, A1XEG3, A1XEG4, A1XEG5, A1XEG6, A1XEG7, A1XEG8 (A1XEG2: isozyme ANR1-1; genotype S41, cultivar Leo; A1XEG3: isozyme ANR1-2; genotype S41, cultivar Leo; A1XEG4: isozyme ANR1-3; genotype S41, cultivar Leo; A1XEG5: isozyme ANR1-4; genotype S41, cultivar Leo; A1XEG6: isozyme ANR2; genotype S41, cultivar Leo; A1XEG7: isozyme ANR1; genotype S41, cultivar Leo; A1XEG8: isozyme ANR3; genotype S41, cultivar Leo); Lotus corniculatus [Paolocci 2007]
- A2IBG2; Gossypium hirsutum [Zhu 2015]
- A2IBG2 (brown-fiber cotton line T586); Gossypium hirsutum [Xiao 2007]
- ANR (Q6DV46); Camellia sinensis [Singh 2009]
- ANR (Q6DV46) (cv. Shuchazao); Camellia sinensis [Zhao 2017b]
- ANR2 (F8V3W3), H9LBK6; Camellia sinensis [Kumar 2017]
- ANR2b (G1E6S8), ANR (Q45VV4) (ANR2b (G1E6S8): cv. Fuji; ANR (Q45VV4): cv. Fuji); Malus domestica [Liao 2015]
- BAN (Q9SEV0) (gene BANYULS orthologue, BAN); Arabidopsis thaliana, Arabidopsis thaliana Wassilevskija-2 ecotype [Auger 2009]
- BnaC01g29820D (D0QXI9) (gene BANYULS orthologue, four copies of BAN, two originating from each diploid progenitor); Brassica napus Westar [Auger 2009]
- BnaC01g29820D (D0QXI9), DARMORV10_C04P27650.1 (D0QXJ0), BnaA01g36200D (D0QXJ1), D0QXJ2 (BnaC01g29820D (D0QXI9): gene BANYULS orthologue, four copies of BAN, two originating from each diploid progenitor; DARMORV10_C04P27650.1 (D0QXJ0): gene BANYULS orthologue, four copies of BAN, two originating from each diploid progenitor; BnaA01g36200D (D0QXJ1): gene BANYULS orthologue, four copies of BAN, two originating from each diploid progenitor; D0QXJ2: gene BANYULS orthologue, four copies of BAN, two originating from each diploid progenitor); Brassica napus [Auger 2009]
- BOLC1T03847H (D0QXJ3), BOLC4T24310H (D0QXJ4) (BOLC1T03847H (D0QXJ3): gene BANYULS orthologue, BAN; BOLC1T03847H (D0QXJ3), BOLC4T24310H (D0QXJ4): gene BANYULS orthologue, BAN); Brassica oleracea [Auger 2009]
- D0QXJ5 (gene BANYULS orthologue, BAN); Brassica rapa [Auger 2009]
- D0QXJ6 (gene BANYULS orthologue, BAN); Brassica rapa subsp. oleifera [Auger 2009]
- dkANR (A4PB65) (cultivar Hiratanenashi); Diospyros kaki [Ikegami 2007]
- F4YFD2 (cv. UPASI-16); Camellia sinensis [Thirugnanasambantham 2014]
- H9TZS7; Vitis bellula [Zhu 2014a, Zhu 2014b]
- LCR (Q5VLQ4) (cv. Shuchazao); Camellia sinensis [Zhao 2017a]
- MTR_4g092080 (Q84XT1); Medicago truncatula, Medicago truncatula ecotype R108 [Xie 2003, Liu 2016]
- V9PJG5 (cvs. Hokkai T8 and Hokkai T10); Fagopyrum tataricum [Kim 2014]

References:
[Xie 2003] Xie, D.Y.; Sharma, S.B.; Paiva, N.L.; Ferreira, D.; Dixon, R.A. Role of anthocyanidin reductase, encoded by BANYULS in plant flavonoid biosynthesis (2003), Science, 299, 396-399.
[Xie 2004] Xie, D.Y.; Sharma, S.B.; Dixon, R.A. Anthocyanidin reductases from Medicago truncatula and Arabidopsis thaliana (2004), Arch. Biochem. Biophys., 422, 91-102.
[Punyasiri 2004] Punyasiri, P.A.; Abeysinghe, I.S.; Kumar, V.; Treutter, D.; Duy, D.; Gosch, C.; Martens, S.; Forkmann, G.; Fischer, T.C. Flavonoid biosynthesis in the tea plant Camellia sinensis: properties of enzymes of the prominent epicatechin and catechin pathways (2004), Arch. Biochem. Biophys., 431, 22-30.
[Sharma 2005] Sharma, S.B.; Dixon, R.A. Metabolic engineering of proanthocyanidins by ectopic expression of transcription factors in Arabidopsis thaliana (2005), Plant J., 44, 62-75.
[Xie 2006] Xie, D.Y.; Sharma, S.B.; Wright, E.; Wang, Z.Y.; Dixon, R.A. Metabolic engineering of proanthocyanidins through co-expression of anthocyanidin reductase and the PAP1 MYB transcription factor (2006), Plant J., 45, 895-907.
[Paolocci 2007] Paolocci, F.; Robbins, M.P.; Madeo, L.; Arcioni, S.; Martens, S.; Damiani, F. Ectopic expression of a basic helix-loop-helix gene transactivates parallel pathways of proanthocyanidin biosynthesis. structure, expression analysis, and genetic control of leucoanthocyanidin 4-reductase and anthocyanidin reductase genes in Lotus corniculatus (2007), Plant Physiol., 143, 504-516.
[Pfeiffer 2006] Pfeiffer, J.; Kuehnel, C.; Brandt, J.; Duy, D.; Punyasiri, P.A.; Forkmann, G.; Fischer, T.C. Biosynthesis of flavan 3-ols by leucoanthocyanidin 4-reductases and anthocyanidin reductases in leaves of grape (Vitis vinifera L.), apple (Malus x domestica Borkh.) and other crops (2006), Plant Physiol. Biochem., 44, 323-334.
[Xiao 2007] Xiao, Y.H.; Zhang, Z.S.; Yin, M.H.; Luo, M.; Li, X.B.; Hou, L.; Pei, Y. Cotton flavonoid structural genes related to the pigmentation in brown fibers (2007), Biochem. Biophys. Res. Commun., 358, 73-78.
[Almeida 2007] Almeida, J.R.; DAmico, E.; Preuss, A.; Carbone, F.; de Vos, C.H.; Deiml, B.; Mourgues, F.; Perrotta, G.; Fischer, T.C.; Bovy, A.G.; Martens, S.; Rosati, C. Characterization of major enzymes and genes involved in flavonoid and proanthocyanidin biosynthesis during fruit development in strawberry (Fragaria x ananassa) (2007), Arch. Biochem. Biophys., 465, 61-71.
[Yuan 2007] Yuan, T.; Fujioka, S.; Takatsuto, S.; Matsumoto, S.; Gou, X.; He, K.; Russell, S.D.; Li, J. BEN1, a gene encoding a dihydroflavonol 4-reductase (DFR)-like protein, regulates the levels of brassinosteroids in Arabidopsis thaliana (2007), Plant J., 51, 220-233.
[Griesser 2008] Griesser, M.; Hoffmann, T.; Bellido, M.L.; Rosati, C.; Fink, B.; Kurtzer, R.; Aharoni, A.; Munoz-Blanco, J.; Schwab, W. Redirection of flavonoid biosynthesis through the down-regulation of an anthocyanidin glucosyltransferase in ripening strawberry fruit (2008), Plant Physiol., 146, 1528-1539.
[Ikegami 2007] Ikegami, A.; Eguchi, S.; Kitajima, A.; Inoue, K.; Yonemori, K. Identification of genes involved in proanthocyanidin biosynthesis of persimmon (Diospyros kaki) fruit (2007), Plant Sci., 172, 1037-1047.
[Li 2007] Li, H.; Flachowsky, H.; Fischer, T.C.; Hanke, M.V.; Forkmann, G.; Treutter, D.; Schwab, W.; Hoffmann, T.; Szankowski, I. Maize Lc transcription factor enhances biosynthesis of anthocyanins, distinct proanthocyanidins and phenylpropanoids in apple (Malus domestica Borkh.) (2007), Planta, 226, 1243-1254.
[Singh 2009] Singh, K.; Rani, A.; Paul, A.; Dutt, S.; Joshi, R.; Gulati, A.; Ahuja, P.S.; Kumar, S. Differential display mediated cloning of anthocyanidin reductase gene from tea (Camellia sinensis) and its relationship with the concentration of epicatechins (2009), Tree Physiol., 29, 837-846.
[Auger 2009] Auger, B.; Baron, C.; Lucas, M.O.; Vautrin, S.; Berges, H.; Chalhoub, B.; Fautrel, A.; Renard, M.; Nesi, N. Brassica orthologs from BANYULS belong to a small multigene family, which is involved in procyanidin accumulation in the seed (2009), Planta, 230, 1167-1183.
[Kovinich 2012] Kovinich, N.; Saleem, A.; Arnason, J.T.; Miki, B. Identification of two anthocyanidin reductase genes and three red-brown soybean accessions with reduced anthocyanidin reductase 1 mRNA, activity, and seed coat proanthocyanidin amounts (2012), J. Agric. Food Chem., 60, 574-584.
[Zhang 2012] Zhang, X.; Liu, Y.; Gao, K.; Zhao, L.; Liu, L.; Wang, Y.; Sun, M.; Gao, L.; Xia, T. Characterisation of anthocyanidin reductase from Shuchazao green tea (2012), J. Sci. Food Agric., 92, 1533-1539.
[Pang 2013] Pang, Y.; Abeysinghe, I.S.; He, J.; He, X.; Huhman, D.; Mewan, K.M.; Sumner, L.W.; Yun, J.; Dixon, R.A. Functional characterization of proanthocyanidin pathway enzymes from tea and their application for metabolic engineering (2013), Plant Physiol., 161, 1103-1116.
[Wang 2013] Wang, L.; Jiang, Y.; Yuan, L.; Lu, W.; Yang, L.; Karim, A.; Luo, K. Isolation and characterization of cDNAs encoding leucoanthocyanidin reductase and anthocyanidin reductase from Populus trichocarpa (2013), PLoS ONE, 8, e64664.
[Kumar 2013] Kumar, V.; Nadda, G.; Kumar, S.; Yadav, S. Transgenic Tobacco overexpressing tea cDNA encoding dihydroflavonol 4-reductase and anthocyanidin reductase induces early flowering and provides biotic stress tolerance (2013), PLoS ONE, 8, e65535.
[Zhu 2014a] Zhu, Y.; Peng, Q.; Li, K.; Xie, D. Molecular cloning and functional characterization of the anthocyanidin reductase gene from Vitis bellula (2014), Planta, 240, 381-398.
[Kumar 2017] Kumar, V.; Yadav, S.K. Pyramiding of tea dihydroflavonol reductase and anthocyanidin reductase increases flavan-3-ols and improves protective ability under stress conditions in tobacco (2017), 3 Biotech, 7, 177 .
[Thirugnanasambantham 2014] Thirugnanasambantham, K.; Muralidaran, S.; Mandal, A.K. Molecular cloning, computational and expression analysis of anthocyanidin reductase in tea (Camellia sinensis) (2014), Appl. Biochem. Biotechnol., 174, 130-145 .
[Liao 2015] Liao, L.; Vimolmangkang, S.; Wei, G.; Zhou, H.; Korban, S.S.; Han, Y. Molecular characterization of genes encoding leucoanthocyanidin reductase involved in proanthocyanidin biosynthesis in apple (2015), Front. Plant Sci., 6, 243 .
[Matsui 2016] Matsui, K.; Hisano, T.; Yasui, Y.; Mori, M.; Walker, A.R.; Morishita, T.; Katsu, K. Isolation and characterization of genes encoding leucoanthocyanidin reductase (FeLAR) and anthocyanidin reductase (FeANR) in buckwheat (Fagopyrum esculentum) (2016), J. Plant Physiol., 205, 41-47 .
[Zhao 2017a] Zhao, L.; Jiang, X.L.; Qian, Y.M.; Wang, P.Q.; Xie, D.Y.; Gao, L.P.; Xia, T. Metabolic characterization of the anthocyanidin reductase pathway involved in the biosynthesis of flavan-3-ols in elite Shuchazao tea (Camellia sinensis) cultivar in the Field (2017), Molecules, 22, 2241 .
[Zhao 2017b] Zhao, L.; Jiang, X.L.; Qian, Y.M.; Wang, P.Q.; Xie, D.Y.; Gao, L.P.; Xia, T. Metabolic characterization of the anthocyanidin reductase pathway involved in the biosynthesis of flavan-3-ols in elite Shuchazao tea (Camellia sinensis) cultivar in the Field (2017), Molecules, 22, E2241 .
[Liu 2016] Liu, C.; Wang, X.; Shulaev, V.; Dixon, R.A. A role for leucoanthocyanidin reductase in the extension of proanthocyanidins (2016), Nat. Plants, 2, 16182 .
[Kosonen 2015] Kosonen, M.; Laennenpaeae, M.; Ratilainen, M.; Kontunen-Soppela, S.; Julkunen-Tiitto, R. Decreased anthocyanidin reductase expression strongly decreases silver birch (Betula pendula) growth and alters accumulation of phenolics (2015), Physiol. Plant., 155, 384-399 .
[Luo 2016] Luo, P.; Shen, Y.; Jin, S.; Huang, S.; Cheng, X.; Wang, Z.; Li, P.; Zhao, J.; Bao, M.; Ning, G. Overexpression of Rosa rugosa anthocyanidin reductase enhances tobacco tolerance to abiotic stress through increased ROS scavenging and modulation of ABA signaling (2016), Plant Sci., 245, 35-49 .
[Zhu 2014b] Zhu, Y.; Peng, Q.Z.; Li, K.G.; Xie, D.Y. Molecular cloning and functional characterization of the anthocyanidin reductase gene from Vitis bellula (2014), Planta, 240, 381-398 .
[Zhu 2015] Zhu, Y.; Wang, H.; Peng, Q.; Tang, Y.; Xia, G.; Wu, J.; Xie, D.Y. Functional characterization of an anthocyanidin reductase gene from the fibers of upland cotton (Gossypium hirsutum) (2015), Planta, 241, 1075-1089 .
[Kim 2014] Kim, Y.B.; Thwe, A.A.; Kim, Y.; Li, X.; Cho, J.W.; Park, P.B.; Valan Arasu, M.; Abdullah Al-Dhabi, N.; Kim, S.J.; Suzuki, T.; Hyun Jho, K.; Park, S.U. Transcripts of anthocyanidin reductase and leucoanthocyanidin reductase and measurement of catechin and epicatechin in tartary buckwheat (2014), ScientificWorldJournal, 2014, 726567 .
[Valinas 2017] Valinas, M.A.; Lanteri, M.L.; Ten Have, A.; Andreu, A.B. Chlorogenic acid, anthocyanin and flavan-3-ol biosynthesis in flesh and skin of Andean potato tubers (Solanum tuberosum subsp. andigena) (2017), Food Chem., 229, 837-846 .
[Tan 2018] Tan, L.; Wang, M.; Kang, Y.; Azeem, F.; Zhou, Z.; Tuo, D.; Maria Preciado Rojo, L.; Khan, I.A.; Pan, Z. Biochemical and functional characterization of anthocyanidin reductase (ANR) from Mangifera indica L. (2018), Molecules, 23, 2876 .
[Wang 2020] Wang, P.; Liu, Y.; Zhang, L.; Wang, W.; Hou, H.; Zhao, Y.; Jiang, X.; Yu, J.; Tan, H.; Wang, Y.; Xie, D.Y.; Gao, L.; Xia, T. Functional demonstration of plant flavonoid carbocations proposed to be involved in the biosynthesis of proanthocyanidins (2020), Plant J., 101, 18-36 .
[Ullah 2017] Ullah, C.; Unsicker, S.; Fellenberg, C.; Constabel, C.; Schmidt, A.; Gershenzon, J.; Hammerbacher, A. Flavan-3-ols are an effective chemical defense against rust infection (2017), Plant Physiol., 175, 1560-1578 .
[Jun 2021] Jun, J.H.; Lu, N.; Docampo-Palacios, M.; Wang, X.; Dixon, R.A. Dual activity of anthocyanidin reductase supports the dominant plant proanthocyanidin extension unit pathway (2021), Sci. Adv., 7, eabg4682 .
[Liang 2021] Liang, C.; Yang, B.; Wei, Y.; Zhang, P.; Wen, P. SA incubation induced accumulation of flavan-3-ols through activated VvANR expression in grape leaves (2021), Sci. Hortic., 287, 110269 .
[Gil-Munoz 2020] Gil-Munoz, F.; Sanchez-Navarro, J.A.; Besada, C.; Salvador, A.; Badenes, M.L.; Naval, M.D.M.; Rios, G. MBW complexes impinge on anthocyanidin reductase gene regulation for proanthocyanidin biosynthesis in persimmon fruit (2020), Sci. Rep., 10, 3543 .